Schematic illustration of the D2 participation on the feedback system regulation of hypothalamic–pituitary axis (HPT)
Role of the type 2 iodothyronine deiodinase (D2) in the control of thyroid hormone signaling. Rafael Arrojo Drigo, et al. Biochim Biophys Acta. ;1830(7):3956-3964. PMC4979226, F3

Schematic illustration of the D2 participation on the feedback system regulation of hypothalamic–pituitary axis (HPT). In the hypothalamus, D2 is strategically located on the lining floor and infralateral wall of the third ventricle (III), near TRH-expressing hypophysiotropic neurons located in the paraventricular nucleus (PVN). In the anterior pituitary gland, D2 is co-expressed with TSH in pituitary thyrotrophs. The drop in serum T3 is sensed by TRH-expressing hypophysiotropic neurons in the PVN and the pituitary TSH-secreting thyrotrophs, de-repressing the expression of TRH and TSH-β genes, respectively. In contrast, the drop in serum T4 can only de-repress TRH and TSH thanks to D2, which translates the serum T4 signal by locally converting it to T3 in the PVN and in the pituitary thyrothrophs, therefore establishing an important signaling pathway that controls thyroid hormone economy.

Text mining of the figure suggests these Homo sapiens genes: SLC16A10, SLC16A2, MYOD1, GPBAR1
